Organism: Saccharomyces cerevisiae S288C
Location: Membrane; Multi-pass membrane protein
General function: Involved in transmembrane transporter activity
Specific function: Probable glucose transporter

## Metabolites
D-Galactose; hydron

## Gene Ontology
Component: integral to membrane; cell part; membrane; membrane part; intrinsic to membrane
Function: transporter activity; transmembrane transporter activity; substrate-specific transmembrane transporter activity
Process: transmembrane transport; establishment of localization; transport

## References
PMID 7502583, PMID 9169873, PMID 16847258

Protein: Hexose transporter HXT14 (HXT14, YNL318C, UniProt P42833)